MNXR203645: reaction in the MetaNetX namespace

Reaction: acetyl-CoA (MNXM1104266) + campesine A (MNXM1412239) = campesine C (MNXM1412241) + CoA (MNXM727276)
Mass and charge balanced.
Compounds:
- acetyl-CoA (MNXM1104266; chebi:57288), C23H34N7O17P3S, charge -4, SMILES CC(=O)SCCNC(=O)CCNC(=O)[C@H](O)C(C)(C)COP(=O)([O-])OP(=O)([O-])OC[C@H]1O[C@@H](N2C=NC3=C2N=CN=C3N)[C@H](O)[C@@H]1OP(=O)([O-])[O-]
- campesine A (MNXM1412239; chebi:232509), C16H24N3, charge 1, SMILES CC(C)[C@H]1CN[C@@H](CC2=CNC3=C2C=CC=C3)C[NH2+]1
- campesine C (MNXM1412241; chebi:232511), C18H26N3O, charge 1, SMILES CC(=O)N1C[C@H](CC2=CNC3=C2C=CC=C3)[NH2+]C[C@@H]1C(C)C
- CoA (MNXM727276; chebi:57287), C21H32N7O16P3S, charge -4, SMILES CC(C)(COP(=O)([O-])OP(=O)([O-])OC[C@H]1O[C@@H](N2C=NC3=C2N=CN=C3N)[C@H](O)[C@@H]1OP(=O)([O-])[O-])[C@@H](O)C(=O)NCCC(=O)NCCS

The same reaction in each source database:
- Rhea 82827: campesine A + acetyl-CoA = campesine C + CoA
